JAZF1-AS1 (Homo sapiens): relations recorded in Comparative Toxicogenomics Database

JAZF1-AS1 is affected by aflatoxin B1 [PMID 30157460].